# LEO1
Organism: Homo sapiens

Complexes listed under this subunit:
1. HT_DM_Cluster220: DLD, DLAT, LEO1 [Compleat; PMID 22036573]